References for The Pseudorabies Virus Protein UL56 (UL56) Family (TC 9.B.350)
============================================================

Lyu, C. and X. Cai. (2019). A GFP-tagged version of the pseudorabies virus protein UL56 localizes to the Golgi and trans-Golgi network through a predicted C-terminal leucine-rich helix in transfected cells. Virol J 16: 81.